Pathway figure: Prolonged exposure to simulated microgravity promotes stemness impairing morphological, metabolic and migratory profile of pancreatic cancer cells: a comprehensive proteomic, lipidomic and transcriptomic analysis
Paper: Prolonged exposure to simulated microgravity promotes stemness impairing morphological, metabolic and migratory profile of pancreatic cancer cells: a comprehensive proteomic, lipidomic and transcriptomic analysis. Maria Angela Masini, et al. Cell Mol Life Sci. 2022;79(5):226. PMC8990939, F6
Possible Homo sapiens genes, matched automatically to the figure's text: CDC42, RHOA, GAPDH, PKM, LDHA, FASN, GLS, SLC1A5

Caption: Schematic illustration of the effects of simulated microgravity (SMG) on PaCa-44 cells. Under SMG, the cells leave their adhesion elongated shape and aggregate in 3D spheroidal structures. Indeed, SMG impacts on cellular morphology through the modulation of proteins involved in Cdc42 and RhoA signaling that in turn affect cytoskeletal organization, neo-angiogenesis and stemness. Cytoskeletal reorganization impairs cell biological processes and induces cancer cells to activate survival mechanisms, among which the unfolded protein response (UPR) pathway, which supports autophagy to prevent cell death. The morphological rearrangement occurring during SMG additionally induces metabolic reprogramming orchestrated by the activation of HIF-1α and PI3K/Akt pathways, which pave the way for glucose metabolism upregulation. A more active glycolysis, compared to adhesion condition, is involved in the regulation of proliferation, metastasization, and aggressiveness. These metabolic changes, together with activation of PI3K/Akt/NF-κB/ERK5/IL-8 signaling axis induce the upregulation of stem-associated proteins and expansion of the CSC subset that supports neoplastic progression through EMT
